smad9 (ZFIN:ZDB-GENE-031014-1)
GO-CAM causal activity model. Organism: Danio rerio.

Annotated activities:
- smad9 acts causally upstream of or within myeloid cell development [PMID 24488494]
- smad9 acts causally upstream of or within dorsal/ventral pattern formation [PMID 24488494]
- smad9 acts causally upstream of or within negative regulation of DNA-templated transcription [PMID 24488494]
- smad9 has protein binding; input smad4a [PMID 24488494]